Curated chemical-gene interactions, Comparative Toxicogenomics Database
Organism: organism not stated

The compound results in decreased susceptibility to protein:
- NTS (PMID 12064480)

Interactions in context:
- the compound inhibits the reaction [NTS protein results in increased phosphorylation of PPP1R1B protein] (PMID 12064480)

Effects on cell and tissue processes:
- the compound results in increased cell death, in Entorhinal Cortex, Pyramidal Cells (PMID 9370066)
- the compound results in decreased regulation of membrane potential, in Hippocampus, Neurons (PMID 9370066)

Compound: 6-Cyano-7-nitroquinoxaline-2,3-dione (MeSH D018750)
